Kinase: GRK5 (G protein-coupled receptor kinase 5)
Organism: Bos taurus
Source: PhosphoSitePlus kinase-substrate dataset
Notation: residue and position, then seven residues on each side, with modifiable residues in lower case

Substrates (1):
- GRK5 (G protein-coupled receptor kinase 5): S484 VLDIEQFstVKGVNL (in vitro); T485 LDIEQFstVKGVNLD (in vitro)
